Possible Homo sapiens genes, matched automatically to the figure's text: MTOR, PKM, MYC

Caption: Metabolic enzymes associated with glycolysis and the pentose phosphate pathway, depicted here, serve as critical regulators of inflammatory responses in myeloid and lymphoid cells.
Paper: The Role of Metabolic Enzymes in the Regulation of Inflammation. Wesley H. Godfrey, et al. Metabolites. 2020 Nov;10(11):426. PMC7693344, F1
Pathway figure: Metabolic enzymes associated with glycolysis and the pentose phosphate pathway, depicted here, serve as critical regulators of inflammatory responses in myeloid and lymphoid cells
